# (S)-Chiral alcohol <=> (S)-Hemiketal
KEGG reaction R09307

[Equation]
(S)-Chiral alcohol <=> (S)-Hemiketal

[Compounds]
* (S)-Chiral alcohol (C18354, C16H16O6)
* (S)-Hemiketal (C18356, C16H16O6)

[Substrate-product pairs]
* (S)-Chiral alcohol / (S)-Hemiketal (RC02484)

[Pathways]
* Biosynthesis of type II polyketide products (map01057)
* Metabolic pathways (map01100)
* Biosynthesis of secondary metabolites (map01110)

[Modules]
* Dihydrokalafungin biosynthesis, octaketide => dihydrokalafungin (M00779)

[Orthologs]
* ketoreductase RED1 (actVI1, RED1, K05556)
